Causal activity model. Organism: Homo sapiens.

1. receptor ligand activity, enabled by NECTIN2 [direct assay: PMID 28515320]
   input: TIGIT [PMID 28515320]
   occurs in: plasma membrane [PMID 28515320]
   part of: negative regulation of natural killer cell mediated cytotoxicity [PMID 28515320]
   directly positively regulates (+) step 2 (TIGIT signaling receptor activity) [direct assay: PMID 28515320]

2. signaling receptor activity, enabled by TIGIT [direct assay: PMID 24817116]
   input: GRB2 [PMID 23154388]
   occurs in: plasma membrane [PMID 23154388]
   part of: negative regulation of natural killer cell mediated cytotoxicity [PMID 23154388]
   directly positively regulates (+) step 3 (GRB2 protein-macromolecule adaptor activity) [direct assay: PMID 24817116]

3. protein-macromolecule adaptor activity, enabled by GRB2 [direct assay: PMID 25870599]
   input: INPP5D [PMID 23154388]
   occurs in: cytoplasm [PMID 21179510]
   part of: negative regulation of natural killer cell mediated cytotoxicity [PMID 25870599]
   directly positively regulates (+) step 4 (INPP5D inositol-polyphosphate 5-phosphatase activity) [direct assay: PMID 25870599]

4. inositol-polyphosphate 5-phosphatase activity, enabled by INPP5D [direct assay: PMID 10764818]
   occurs in: cytoplasm [PMID 10822173]
   part of: negative regulation of natural killer cell mediated cytotoxicity [PMID 23154388]
   directly negatively regulates (-) step 5 (PIK3CB 1-phosphatidylinositol-4,5-bisphosphate 3-kinase activity) [direct assay: PMID 10764818]

5. 1-phosphatidylinositol-4,5-bisphosphate 3-kinase activity, enabled by PIK3CB [direct assay: PMID 12502714]
   occurs in: cytoplasm [PMID 21383062]
   part of: natural killer cell mediated cytotoxicity [PMID 36248894]

Gene products: GRB2, INPP5D, NECTIN2, PIK3CB, TIGIT

Model: NECTIN2-TIGIT pair inhibits NK cell mediated cytotoxicity (Human)